2-(2-methylidenecyclopropyl)-2-oxoacetate (cpd25807) in ModelSEED biochemistry

formula C6H5O3, charge -1, mass 126.0; SMILES CC1=C(C(=O)C(=O)[O-])C1; InChIKey LEITXBLYLWJAGM-UHFFFAOYSA-M

Synonyms: 2-keto-4,5-cyclopropylhex-5-enoate; 2-oxohexa-4,5-cyclopropyl-5-enoate

MetaCyc CPD-9735

Formed in:
- 2-oxopenta-3,4-dienoate <=> 2-(2-methylidenecyclopropyl)-2-oxoacetate (rxn25414)
- alpha-(Methylenecyclopropyl)glycine => 2-(2-methylidenecyclopropyl)-2-oxoacetate (rxn25432, EC 2.6.1.-)
Consumed in:
- H2O + Acetyl-CoA + 2-(2-methylidenecyclopropyl)-2-oxoacetate <=> CoA + H+ + 2-hydroxy-2-(2-methylidenecyclopropyl)butanedioic acid (rxn25415, EC 2.3.-.-)
- H+ + Aminated-Amine-Donors + 2-(2-methylidenecyclopropyl)-2-oxoacetate <=> alpha-(Methylenecyclopropyl)glycine + Deaminated-Amine-Donors (rxn44271)